Pathway figure: Crosstalk of the Wnt/Beta-Catenin Signaling Pathway in the Induction of Apoptosis on Cancer Cells
Paper: Crosstalk of the Wnt/β-Catenin Signaling Pathway in the Induction of Apoptosis on Cancer Cells. Cristina Trejo-Solis, et al. Pharmaceuticals (Basel). 2021 Sep;14(9):871. PMC8465904, F2
Text mining of the figure suggests these Homo sapiens genes: SAV1, MST1, LATS1, LATS2, CTNNB1, GSK3B, MMP9, MMP2, MMP7, CD44, EGFR, APC, SMAD7, TNF, POLI, CSF3, CSF1, CSF2, PDK1, PDK2, XIAP, BOK, BID, EGF, CDH1, PCNA, HGF, JAG1

Caption: The crosstalk of the Wnt/β-catenin pathway with the Hippo, TGFβ, EGFR, VEGF, c-Met, and Notch signaling pathways modulates cancer progression and apoptosis, depending on the cellular context. An activation of the canonical Wnt pathway induces the stability of cytoplasmic β-catenin when the Wnt ligand binds FZ/Lrp5/6. This leads to a phosphorylation of Dvl, which inactivates the Destruction Complex, allowing an increase in the levels of free cytoplasmic β-catenin, which is then translocated to the nucleus, bound to TCF/LEF and transcription activators, to induce genic expression. On the other hand, the Hippo signaling increases β-catenin cytoplasmic levels by inactivating YAP/TAZ via SAV/MST1/2/LATS 1/2. When phosphorylated, YAP/TAZ activates the destruction complex via Dvl inhibition and sequestration of β-catenin. However, β-catenin also inhibits YAP/TAZ via Dvl and proteasomal activity, blocking the genic expression induced by YAP/TAZ. The Hippo signaling is activated via CD44/NF2 and p53. The TGFβ signaling pathway can also induce the cytoplasmic stability of β-catenin through smad 7. In turn, smad 7 interacts with TAK1 and MKK3, leading to the activation of p38 and the subsequent activation of AKT, inactivation of GSK 3β, and stabilization of β-catenin. The EGF pathway also can induce an increase in free cytoplasmic β-catenin by promoting the phosphorylation (inactivation) of α-catenin bound to E-cadherin through ERK activation. The VEGFR pathway also can increase the cytoplasmic levels of β-catenin through eNOS activation, which induces the S-nitrosylation of β-catenin, promoting its dissociation from α-catenin and its nuclear translocation. In addition, after the HGF ligand binds its receptor, c-MET promotes the phosphorylation of c-Met-associated β-catenin and a subsequent release of free cytoplasmic β-catenin. However, the activation of the Notch pathway by its Jagger ligand can decrease the cytoplasmic levels of β-catenin through the induction of DKK and Yap/Taz transcripts, which inhibit the Wnt/β-catenin pathway. Conversely, the Wnt/β-catenin pathway inhibits the Notch pathway through Dvl and DP1. Additionally, β-catenin induces the activation of the pro-apoptotic transcriptional factor FOXO. Depending on the cellular context, this could lead either to a carcinogenic process or a cell death process on cancer cells. Continue arrows (↓) indicate activation, arrows with (⊥) indicate inhibition.
